Organism: Homo sapiens

Regulation collected from pathway and interaction resources:
FOXP3 (Forkhead box protein P3) regulates transcription of [this gene product] [HTRIdb; PMID 20554955]

Intercellular roles and location: intracellular

Target: GIMAP8
Identifier: Q8ND71
Protein name: GTPase IMAP family member 8